SH3GL3: pathway-derived functional interactions
Reactome functional interaction network. Organism: Homo sapiens.

- SH3GL3 acts on [catalysis] ARPC1A, ARPC1B, ARPC5, ARPC5L.
- SH3GL3 is functionally linked, without direction, to [same complex, shared input] ARC, DNM2.
- SH3GL3 is functionally linked, without direction, to [same complex] HTT.